Relations of Homo sapiens SULT4A1 in Recon X, through Pathway Commons
The pairs below are inferred automatically from reactions and complexes. Any citations are for those, not for the pair itself.

SULT4A1 catalyses a step that follows the step catalysed by PAPSS1 [PMID 8126143, 8697101, 8767510, 9463486, 9566739, 9576487 and 11 more]; PAPSS2 [PMID 8126143, 8697101, 8767510, 9463486, 9566739, 9576487 and 11 more]; SLC35B2 [PMID 8767510, 9463486, 10199779, 11397879, 12039030, 12716889].
SULT4A1 catalyses a step that precedes the step catalysed by BPNT1 [PMID 8126143, 8697101, 8767510, 9463486, 9566739, 9852044 and 7 more].
SULT4A1 controls consumption of 3'-phosphonato-5'-adenylyl sulfate(4-) [PMID 8126143, 8697101, 8767510, 9463486, 9566739, 9852044 and 6 more]; 3,3'-diiodo-L-thyronine [PMID 8767510, 9463486, 10199779, 11397879, 12039030].
SULT4A1 controls production of adenosine 3',5'-bismonophosphate(4-) [PMID 8126143, 8697101, 8767510, 9463486, 9566739, 9852044 and 6 more].